MNXR155527: Diacylglycerol acylhydrolase (14:0/18:2(9Z,12Z))

Reaction: 1,2-Diacyl-sn-glycerol(14:0/18:2(9Z,12Z)) (MNXM1091504) + H2O (WATER) = 1-acylglycerol (14:0) (MNXM1093332) + (9Z,12Z)-octadecadienoate (MNXM1108069)
Not balanced or not checked.
Compounds:
- 1,2-Diacyl-sn-glycerol(14:0/18:2(9Z,12Z)) (MNXM1091504; biggM:12dgr140182n6)
- H2O (WATER; mnx:WATER), H2O, charge 0, SMILES [H]O[H]
- 1-acylglycerol (14:0) (MNXM1093332; biggM:mag140)
- (9Z,12Z)-octadecadienoate (MNXM1108069; chebi:30245), C18H31O2, charge -1, SMILES CCCCC/C=C\C/C=C\CCCCCCCC(=O)[O-]

The same reaction in each source database:
- BiGG DAGAH_MYRS_LNA_c (Diacylglycerol acylhydrolase (14:0/18:2(9Z,12Z))): H+ + Linoleic acid (all cis C18:2) n-6 + 1-acylglycerol (14:0) = H2O H2O + 1,2-Diacyl-sn-glycerol(14:0/18:2(9Z,12Z))
